# Voltage-depenent L-type calcium channel

Organism: Homo sapiens

## Subunits
Voltage-dependent L-type calcium channel subunit alpha-1C (CACNA1C, UniProt Q13936). Voltage-sensitive calcium channels (VSCC) mediate the entry of calcium ions into excitable cells and are also involved in a variety of calcium-dependent processes, including muscle contraction, hormone or neurotransmitter release, gene expression, cell motility, cell division and cell death. The isoform alpha-1C gives rise to L-type calcium currents. Long-lasting (L-type) calcium channels belong to the 'high-voltage activated' (HVA) group. They are blocked by dihydropyridines (DHP), phenylalkylamines, benzothiazepines, and by omega-agatoxin-IIIA (omega-Aga-IIIA). They are however insensitive to omega-conotoxin- GVIA (omega-CTx-GVIA) and omega-agatoxin-IVA (omega-Aga-IVA). Calcium channels containing the alpha-1C subunit play an important role in excitation-contraction coupling in the heart. The various isoforms display marked differences in the sensitivity to DHP compounds. Binding of calmodulin or CABP1 at the same regulatory sites results in an opposit effects on the channel function
Voltage-dependent calcium channel subunit alpha-2/delta-2 (CACNA2D2, UniProt Q9NY47). The alpha-2/delta subunit of voltage-dependent calcium channels regulates calcium current density and activation/inactivation kinetics of the calcium channel. Acts as a regulatory subunit for P/Q-type calcium channel (CACNA1A), N-type (CACNA1B), L-type (CACNA1C OR CACNA1D) and possibly T-type (CACNA1G). Overexpression induces apoptosis
Voltage-dependent L-type calcium channel subunit beta-1 (CACNB1, UniProt Q02641). The beta subunit of voltage-dependent calcium channels contributes to the function of the calcium channel by increasing peak calcium current, shifting the voltage dependencies of activation and inactivation, modulating G protein inhibition and controlling the alpha-1 subunit membrane targeting

## Transport
Calcium: Extracellular Space => Cardiomyocyte, Cytosol; transporter in Cardiomyocyte, Cell Membrane
Calcium: Extracellular Space => Cytoplasm (Active); transporter in Cell Membrane

## Reactions it takes part in
Felodipine => Voltage-depenent L-type calcium channel

## Regulation
Protein kinase C complex activates (+) Voltage-depenent L-type calcium channel
Amiodarone inhibits (-) Voltage-depenent L-type calcium channel